AGPAT3 (Homo sapiens): relations recorded in Comparative Toxicogenomics Database
Pathway Commons computed the links between genes from records about chemicals. Many just mean that two genes share a chemical or a treatment in the cited papers.

AGPAT3 has its expression controlled by NOG [PMID 27188386].
AGPAT3 is affected by 2,3,7,8-tetrachlorodibenzodioxine [PMID 20106945, 21215274, 21632981, 23152189, 26232522]; Aflatoxin B2 alpha [PMID 30157460]; Arsenic [PMID 25304211]; FR900359 [PMID 37730182]; Lactic Acid [PMID 30851411]; N(alpha)-methyl-L-tryptophan [PMID 31054353]; Resveratrol [PMID 23557933]; acrolein [PMID 32699268]; aflatoxin B1 [PMID 27153756, 28458013]; all-trans-retinoic acid [PMID 21934132]; alpha-pinene [PMID 32699268]; aristolochic acid A [PMID 33212167]; atrazine [PMID 22378314]; benzo[a]pyrene [PMID 21715664, 26238291, 27901495, 32234424]; benzo[a]pyrene diol epoxide I [PMID 20018196]; bisphenol A [PMID 31601247]; bisphenol F [PMID 31601247]; cobalt dichloride [PMID 17553155]; copper(II) sulfate [PMID 19549813]; coumestrol [PMID 19167446]; cyclosporin A [PMID 20106945, 25562108, 27989131]; dorsomorphin [PMID 27188386]; doxorubicin [PMID 29803840]; ethyl methanesulfonate [PMID 23649840]; formaldehyde [PMID 23649840, 27905399].
AGPAT3 is affected by fulvestrant [PMID 31601247]; hydroquinone O-beta-D-glucopyranoside [PMID 17103032]; isotretinoin [PMID 20436886]; menadione [PMID 20044591]; methotrexate [PMID 17400583]; methyl methanesulfonate [PMID 23649840]; nickel atom [PMID 25583101]; ozone [PMID 32699268]; paracetamol [PMID 21420995, 33387578]; phenylmercury acetate [PMID 26272509, 27188386]; torcetrapib [PMID 23228038]; trichostatin A [PMID 24935251, 26272509, 27188386]; valproic acid [PMID 23179753, 27188386, 29154799]; volatile organic compound [PMID 32699268].